Reaction: O2 + 2,3-Dimethylnaphthalene-1,4-diol <-> 2 H2O + 2,3-Dimethyl-1,4-naphthoquinone (SABIO-RK)
MetaNetX Reaction: MNXR132443

Bacillus subtilis: menaquinol oxidase (H+-transporting) (EC 7.1.1.5). Source: Transient-state reduction and steady-state kinetic studies of menaquinol oxidase from Bacillus subtilis, cytochrome aa3-600 nm. Spectroscopic characterization of the steady-state species (PMID 11683643).
  - O2 + 2,3-Dimethylnaphthalene-1,4-diol => 2,3-Dimethyl-1,4-naphthoquinone + H2O; rate law Michaelis-Menten; pH 6.5, 20 °C; concentration(2,3-Dimethyl-1,4-naphthoquinone) 0 to 0.0004 M, concentration(unknown compound) 2.4e-06 M, Km(2,3-Dimethyl-1,4-naphthoquinone) 0.0003 M, kcat 65 s^-1